Organism: Escherichia coli (strain 55989 / EAEC)

Member: Phosphate acyltransferase, gene plsX (EC55989_1202), UniProt B7LG23, EC 2.3.1.274
  a fatty acyl-[ACP] + phosphate = an acyl phosphate + holo-[ACP] [RHEA:42292]
  Location: Cytoplasm
  Evidence for the pathway: by sequence model
Member: Glycerol-3-phosphate acyltransferase, gene plsY (EC55989_3474), UniProt B7LGZ5, EC 2.3.1.15, 2.3.1.n5
  sn-glycerol 3-phosphate + an acyl-CoA = a 1-acyl-sn-glycero-3-phosphate + CoA [RHEA:15325]
  a fatty acyl-[ACP] + sn-glycerol 3-phosphate = a 1-acyl-sn-glycero-3-phosphate + holo-[ACP] [RHEA:42300]
  Location: Cell inner membrane; Multi-pass membrane protein
  Evidence for the pathway: by sequence model

Pathway: phospholipid metabolism (lipid metabolism) in Escherichia coli (strain 55989 / EAEC).
